Ligand: epidermal growth factor (EGF)
Organism: Homo sapiens

Receptors in cell-cell communication lists:
EGFR (Epidermal growth factor receptor): listed by Kirouac 2010